MNXR198052: CMP-3-deoxy-D-manno-oct-2-ulosonate:(KDO)3-lipid IVA 3-deoxy-D-manno-oct-2-ulosonate transferase [(2->4) glycosidic bond-forming]

Reaction: CMP (MNXM1103302) + H(+) (MNXM1) + alpha-Kdo-(2->8)-[alpha-Kdo-(2->4)]-alpha-Kdo-(2->4)-alpha-Kdo-(2->6)-lipid IVA (MNXM7891) = CMP-3-deoxy-beta-D-manno-octulosonate (MNXM1364525) + alpha-Kdo-(2->8)-alpha-Kdo-(2->4)-alpha-Kdo-(2->6)-lipid IVA (E. coli) (MNXM4884)
Mass and charge balanced.
Compounds:
- CMP (MNXM1103302; chebi:60377), C9H12N3O8P, charge -2, SMILES NC1=NC(=O)N([C@@H]2O[C@H](COP(=O)([O-])[O-])[C@@H](O)[C@H]2O)C=C1
- H(+) (MNXM1; mnx:PROTON), H, charge 1, SMILES [H+]
- alpha-Kdo-(2->8)-[alpha-Kdo-(2->4)]-alpha-Kdo-(2->4)-alpha-Kdo-(2->6)-lipid IVA (MNXM7891; chebi:86236), C100H170N2O51P2, charge -8, SMILES CCCCCCCCCCC[C@@H](O)CC(=O)N[C@H]1[C@H](OC[C@H]2O[C@H](OP(=O)([O-])[O-])[C@H](NC(=O)C[C@H](O)CCCCCCCCCCC)[C@@H](OC(=O)C[C@H](O)CCCCCCCCCCC)[C@@H]2O)O[C@H](CO[C@]2(C(=O)[O-])C[C@@H](O[C@]3(C(=O)[O-])C[C@@H](O[C@]4(C(=O)[O-])C[C@@H](O)[C@@H](O)[C@@H]([C@H](O)CO)O4)[C@@H](O)[C@@H]([C@H](O)CO[C@]4(C(=O)[O-])C[C@@H](O)[C@@H](O)[C@@H]([C@H](O)CO)O4)O3)[C@@H](O)[C@@H]([C@H](O)CO)O2)[C@@H](OP(=O)([O-])[O-])[C@@H]1OC(=O)C[C@H](O)CCCCCCCCCCC
- CMP-3-deoxy-beta-D-manno-octulosonate (MNXM1364525; chebi:85987), C17H24N3O15P, charge -2, SMILES NC1=NC(=O)N([C@@H]2O[C@H](COP(=O)([O-])O[C@@]3(C(=O)[O-])C[C@@H](O)[C@@H](O)[C@@H]([C@H](O)CO)O3)[C@@H](O)[C@H]2O)C=C1
- alpha-Kdo-(2->8)-alpha-Kdo-(2->4)-alpha-Kdo-(2->6)-lipid IVA (E. coli) (MNXM4884; chebi:86234), C92H159N2O44P2, charge -7, SMILES CCCCCCCCCCC[C@@H](O)CC(=O)N[C@H]1[C@H](OC[C@H]2O[C@H](OP(=O)([O-])[O-])[C@H](NC(=O)C[C@H](O)CCCCCCCCCCC)[C@@H](OC(=O)C[C@H](O)CCCCCCCCCCC)[C@@H]2O)O[C@H](CO[C@]2(C(=O)[O-])C[C@@H](O[C@]3(C(=O)[O-])C[C@@H](O)[C@@H](O)[C@@H]([C@H](O)CO[C@]4(C(=O)[O-])C[C@@H](O)[C@@H](O)[C@@H]([C@H](O)CO)O4)O3)[C@@H](O)[C@@H]([C@H](O)CO)O2)[C@@H](OP(=O)([O-])[O-])[C@@H]1OC(=O)C[C@H](O)CCCCCCCCCCC
EC numbers: 2.4.99.15 ((Kdo)3-lipid IVA (2-4) 3-deoxy-D-manno-octulosonic acid transferase)

The same reaction in each source database:
- KEGG R09765 (CMP-3-deoxy-D-manno-oct-2-ulosonate:(KDO)3-lipid IVA 3-deoxy-D-manno-oct-2-ulosonate transferase [(2->4) glycosidic bond-forming]): alpha-Kdo-(2->8)-alpha-Kdo-(2->4)-alpha-Kdo-(2->6)-lipid IVA + CMP-3-deoxy-D-manno-octulosonate <=> alpha-Kdo-(2->8)-[alpha-Kdo-(2->4)]-alpha-Kdo-(2->4)-alpha-Kdo-(2->6)-lipid IVA + CMP
- KEGG R09766 (CMP-3-deoxy-D-manno-oct-2-ulosonate:(KDO)3-lipid IVA 3-deoxy-D-manno-oct-2-ulosonate transferase [(2->4) glycosidic bond-forming]): alpha-Kdo-(2->8)-alpha-Kdo-(2->4)-alpha-Kdo-(2->6)-lipid IVA + CMP-3-deoxy-D-manno-octulosonate <=> alpha-Kdo-(2->8)-[alpha-Kdo-(2->4)]-alpha-Kdo-(2->4)-alpha-Kdo-(2->6)-lipid IVA + CMP
- Rhea 28158: alpha-Kdo-(2->8)-alpha-Kdo-(2->4)-alpha-Kdo-(2->6)-lipid IVA (E. coli) + CMP-3-deoxy-beta-D-manno-octulosonate = alpha-Kdo-(2->8)-[alpha-Kdo-(2->4)]-alpha-Kdo-(2->4)-alpha-Kdo-(2->6)-lipid IVA + CMP + H(+)
- ModelSEED rxn16608 (CMP-3-deoxy-D-manno-oct-2-ulosonate:(KDO)3-lipid IVA 3-deoxy-D-manno-oct-2-ulosonate transferase [(2->4) glycosidic bond-forming]; (KDO)3-lipid IVA (2-4) 3-deoxy-D-manno-octulosonic acid transferase; 3-deoxy-D-manno-oct-2-ulosonic acid transferase; 3-deoxy-manno-octulosonic acid transferase; KDO transferase; R09765; kdtA (gene name); waaA (gene name)): CMP-KDO + alpha-Kdo-(2->8)-alpha-Kdo-(2->4)-alpha-Kdo-(2->6)-lipid IVA = CMP + H+ + alpha-Kdo-(2->8)-[alpha-Kdo-(2->4)]-alpha-Kdo-(2->4)-alpha-Kdo-(2->6)-lipid IVA
